RAD51B: pathway-derived functional interactions
Reactome functional interaction network. Organism: Homo sapiens.

RAD51B is acted on by [catalysis, same complex, shared input] BLM, RMI1, RMI2, TOP3A.
RAD51B is acted on by [catalysis] EME1, GEN1, MUS81, RTEL1, SLX1A, SLX4, SPIDR.
RAD51B is functionally linked, without direction, to [same complex, same reaction, shared input] FIGNL1, FIRRM.
RAD51B is functionally linked, without direction, to [same complex, shared input] ATM, BARD1, BRCA1, BRCA2, BRIP1, DNA2, EXO1, KAT5, MRE11, NBN, PALB2, RAD50, RAD51, RAD51AP1, RAD51C, RAD51D, RBBP8, SEM1, WRN, XRCC2, XRCC3.